RHEA:37955: hydroperoxy icosatetraenoate isomerase

Enzyme classification: EC 5.4.4.7, hydroperoxy icosatetraenoate isomerase
Equation: (12S)-hydroperoxy-(5Z,8Z,10E,14Z)-eicosatetraenoate = (8R)-hydroxy-(11S,12S)-epoxy-(5Z,9E,14Z)-eicosatrienoate
Left side:
- (12S)-hydroperoxy-(5Z,8Z,10E,14Z)-eicosatetraenoate [12(S)-HPETE(1−)]: CHEBI:57444; formula C20H31O4, charge -1; SMILES CCCCC/C=C\C[C@@H](/C=C/C=C\C/C=C\CCCC(=O)[O-])OO
Right side:
- (8R)-hydroxy-(11S,12S)-epoxy-(5Z,9E,14Z)-eicosatrienoate [(8R)-hydroxy-(11S,12S)-epoxyicosa-(5Z,9E,14Z)-trienoate]: CHEBI:75233; formula C20H31O4, charge -1; SMILES CCCCC/C=C\C[C@@H]1O[C@H]1/C=C/[C@H](O)C/C=C\CCCC(=O)[O-]
Reaction SMILES (left to right): CCCCC/C=C\C[C@@H](/C=C/C=C\C/C=C\CCCC(=O)[O-])OO>>CCCCC/C=C\C[C@@H]1O[C@H]1/C=C/[C@H](O)C/C=C\CCCC(=O)[O-]
Status: approved, chemically balanced.
Gene Ontology function: GO:0106255 hydroperoxy icosatetraenoate isomerase activity
Cross-references: MetaCyc RXN-14948
Specific form of: a hydroperoxyeicosatetraenoate = a hydroxy-epoxy-eicosatetraenoate (RHEA:55560)

Enzymes curated in Swiss-Prot (3 proteins, 3 organisms):
- Homo sapiens (Human): ALOXE3, Hydroperoxide isomerase ALOXE3 (Q9BYJ1; physiological direction left-to-right; experimental; PMID:12881489)
- Mus musculus (Mouse): Aloxe3, Hydroperoxide isomerase ALOXE3 (Q9WV07; physiological direction left-to-right; by similarity)
- Rattus norvegicus (Rat): Aloxe3, Hydroperoxide isomerase ALOXE3 (D3ZKX9; physiological direction left-to-right; by similarity)

Literature: PMID:12881489
